Caption: The biogenesis of cobalamin.(a) The biosynthesis of cobalamin from the common tetrapyrrole primogenitor uroporphyrinogen III involves in excess of twenty steps. Although there are two pathways for the synthesis of cobalamin, referred to as the aerobic (or cobalt-late) and anaerobic (cobalt early) routes, the series of methylation, amidation and rearrangement reactions are broadly similar and these steps are highlighted. The cobalt-insertion steps are also shown, with the cobalt-early insertion shown on the left hand side and the cobalt-late insertion stage shown on the right hand side. (b) The modifications that are associated with the cobalt-late pathway are highlighted and cross-referenced with (a). The Figure highlights the extensive modification that take place during the biogenesis of cobalamin.
Paper: The requirement for cobalt in vitamin B12: A paradigm for protein metalation. Deenah Osman, et al. Biochim Biophys Acta Mol Cell Res. 2021 Jan;1868(1):118896. PMC7689651, Fig. 3
Pathway figure: Biogenesis of cobalamin.(a) The biosynthesis of cobalamin from the common tetrapyrrole primogenitor uroporphyrinogen III involves in excess of twenty steps
